Organism: Mus musculus
Source: miRTarBase
Content: experimentally tested microRNA to target interactions; genes are those of the organism named

Weak evidence from HITS-CLIP聽, PMID 24038734 (2):
Phka1, Pxdn

microRNA: hsa-let-7f-2-3p
